Organism: Arabidopsis thaliana
Source: PlantGSEA

Genes (141):
- PSY1 (plant peptide containing sulfated tyrosine 1)
- CBF2 (C-repeat/DRE binding factor 2)
- ACS6 (1-aminocyclopropane-1-carboxylic acid (acc) synthase 6)
- AT3G59350 (Protein kinase superfamily protein)
- RHA3B (RING-H2 finger A3B)
- AT4G27280 (Calcium-binding EF-hand family protein)
- TPPI (Haloacid dehalogenase-like hydrolase (HAD) superfamily protein)
- AT1G51090 (Heavy metal transport/detoxification superfamily protein)
- TCH4 (Xyloglucan endotransglucosylase/hydrolase family protein)
- AT4G20830 (FAD-binding Berberine family protein)
- AT2G16890 (UDP-Glycosyltransferase superfamily protein)
- FMO GS-OX4 (flavin-monooxygenase glucosinolate S-oxygenase 4)
- AT1G75860 (DNA ligase)
- AT4G36010 (Pathogenesis-related thaumatin superfamily protein)
- COR47 (cold-regulated 47)
- AT1G16850 (uncharacterized protein)
- PAP18 (purple acid phosphatase 18)
- AT1G49450 (Transducin/WD40 repeat-like superfamily protein)
- AT1G79660 (ephrin-A3 protein)
- PP2-A5 (phloem protein 2 A5)
- ADS2 (16:0delta9 desaturase 2)
- AT2G32050 (cell cycle control-like protein (DUF572))
- AT3G13310 (Chaperone DnaJ-domain superfamily protein)
- AT4G34150 (Calcium-dependent lipid-binding (CaLB domain) family protein)
- AT5G17970 (Disease resistance protein (TIR-NBS-LRR class) family)
- RAS1 (RESPONSE TO ABA AND SALT 1)
- AT5G47060 (hypothetical protein (DUF581))
- WRKY25 (WRKY DNA-binding protein 25)
- EXLA1 (expansin-like A1)
- FKF1 (flavin-binding, kelch repeat, f box 1)
- ADF5 (actin depolymerizing factor 5)
- AT1G25400 (uncharacterized protein)
- AT4G27570 (UDP-Glycosyltransferase superfamily protein)
- AT1G27200 (glycosyltransferase family protein (DUF23))
- AT4G05070 (Wound-responsive family protein)
- ERF4 (ethylene responsive element binding factor 4)
- SERPIN1 (Serine protease inhibitor (SERPIN) family protein)
- AT4G33920 (Protein phosphatase 2C family protein)
- DREB1A (dehydration response element B1A)
- AT5G65300 (uncharacterized protein)
- CEJ1 (cooperatively regulated by ethylene and jasmonate 1)
- SRC2 (soybean gene regulated by cold-2)
- AT2G38640 (LURP-one-like protein (DUF567))
- CZF1 (zinc finger (CCCH-type) family protein)
- NRT1.7 (nitrate transporter 1.7)
- COR15B (cold regulated 15b)
- AT5G17460 (glutamyl-tRNA (Gln) amidotransferase subunit C)
- ERD10 (Dehydrin family protein)
- AT1G11960 (ERD (early-responsive to dehydration stress) family protein)
- FP6 (farnesylated protein 6)
- AT2G23120 (Late embryogenesis abundant protein, group 6)
- ERF38 (ERF family protein 38)
- AT5G37440 (Chaperone DnaJ-domain superfamily protein)
- AT3G28310 (hypothetical protein (DUF677))
- AT1G76590 (PLATZ transcription factor family protein)
- AT2G36220 (uncharacterized protein)
- CCT2 (phosphorylcholine cytidylyltransferase2)
- AT5G17350 (uncharacterized protein)
- AT2G40350 (Integrase-type DNA-binding superfamily protein)
- AT3G15450 (aluminum induced protein with YGL and LRDR motifs)
- CIPK25 (CBL-interacting protein kinase 25)
- AT4G32190 (Myosin heavy chain-related protein)
- AT2G19440 (O-Glycosyl hydrolases family 17 protein)
- PP2-A11 (phloem protein 2-A11)
- LTI30 (dehydrin family protein)
- AT4G35320 (uncharacterized protein)
- RSH2
- ERF5 (ethylene responsive element binding factor 5)
- AT1G32860 (Glycosyl hydrolase superfamily protein)
- NRPD1A (nuclear RNA polymerase D1A)
- PUB19 (ARM repeat superfamily protein)
- AT5G64870 (SPFH/Band 7/PHB domain-containing membrane-associated protein family)
- LEA14 (Late embryogenesis abundant protein)
- JAZ1 (jasmonate-zim-domain protein 1)
- AT1G64890 (Major facilitator superfamily protein)
- CBSX5 (Cystathionine beta-synthase (CBS) family protein)
- AT4G18280 (glycine-rich cell wall protein-like protein)
- EXO70H7 (exocyst subunit exo70 family protein H7)
- ZAT6 (6)
- AT5G66650 (calcium uniporter (DUF607))
- BBX29 (B-box type zinc finger family protein)
- AT4G33985 (membrane insertase, putative (DUF1685))
- FBS1 (F-box family protein)
- STZ (salt tolerance zinc finger)
- AT3G57760 (Protein kinase superfamily protein)
- AT4G36500 (uncharacterized protein)
- RDUF2 (zinc finger (C3HC4-type RING finger) family protein)
- CP1
- AT1G10410 (CW14 protein (DUF1336))
- AT5G07310 (Integrase-type DNA-binding superfamily protein)
- AT4G29440 (Regulator of Vps4 activity in the MVB pathway protein)
- DEAR3 (DREB and EAR motif protein 3)
- AT5G54720 (Ankyrin repeat family protein)
- AT2G34930 (disease resistance family protein / LRR family protein)
- CT-BMY (chloroplast beta-amylase)
- AT1G76580 (Squamosa promoter-binding protein-like (SBP domain) transcription factor family protein)
- AT1G78070 (Transducin/WD40 repeat-like superfamily protein)
- HSPRO2 (ortholog of sugar beet HS1 PRO-1 2)
- AT5G62360 (Plant invertase/pectin methylesterase inhibitor superfamily protein)
- BCS1 (cytochrome BC1 synthesi)
- AT5G46710 (PLATZ transcription factor family protein)
- TMAC2 (AFP2 (ABI five-binding protein 2) family protein)
- NHL3 (NDR1/HIN1-like 3)
- AT4G30350 (Double Clp-N motif-containing P-loop nucleoside triphosphate hydrolases superfamily protein)
- LTI78 (low-temperature-responsive protein 78 (LTI78) / desiccation-responsive protein 29A (RD29A))
- AT5G60680 (transcription initiation factor TFIID subunit (Protein of unknown function, DUF584))
- AT1G11210 (cotton fiber protein, putative (DUF761))
- ABF1 (abscisic acid responsive element-binding factor 1)
- AT3G10300 (Calcium-binding EF-hand family protein)
- EXLA2 (expansin-like A2)
- NAC062 (NAC domain containing protein 62)
- PRR5 (two-component response regulator-like protein)
- AT5G17850 (Sodium/calcium exchanger family protein)
- AT5G43260 (chaperone protein dnaJ-like protein)
- AT2G27500 (Glycosyl hydrolase superfamily protein)
- AT1G02660 (alpha/beta-Hydrolases superfamily protein)
- RHL41 (C2H2-type zinc finger family protein)
- VPS28-1 (vacuolar protein sorting-associated protein-like protein)
- DGK1 (diacylglycerol kinase1)
- HVA22D (HVA22 homologue D)
- OZF2 (Zinc finger C-x8-C-x5-C-x3-H type family protein)
- AT1G69570 (Dof-type zinc finger DNA-binding family protein)
- CBF1 (C-repeat/DRE binding factor 1)
- EXL2 (EXORDIUM like 2)
- KIN1 (stress-responsive protein (KIN1) / stress-induced protein (KIN1))
- DREB2A (DRE-binding protein 2A)
- EXO70H4 (exocyst subunit exo70 family protein H4)
- HSFC1 (heat shock transcription factor C1)
- AT1G23710 (hypothetical protein (DUF1645))
- MAPKKK13 (mitogen-activated protein kinase kinase kinase 13)
- AT3G55430 (O-Glycosyl hydrolases family 17 protein)
- AT4G32020 (serine/arginine repetitive matrix-like protein)
- AT3G56880 (VQ motif-containing protein)
- AT1G68500 (uncharacterized protein)
- UCP5 (uncoupling protein 5)
- BAP1 (BON association protein 1)
- HSFA8 (heat shock transcription factor A8)
- AT4G12000 (SNARE associated Golgi protein family)
- BCB (blue-copper-binding protein)
- GolS3 (galactinol synthase 3)
- ERD7 (Senescence/dehydration-associated protein-like protein)

Up-regulated (ECU) Gene List-Cold Early Continually (Table S 4 PubmedID:16214899)

Set: LEE_COLD-CONTINUALLY_UP
To understand the gene network controlling tolerance to cold stress, we performed an Arabidopsis thaliana genome transcript expression profile using Affymetrix GeneChips that contain 24,000 genes. We statistically determined 939 cold-regulated genes with 655 upregulated and 284 downregulated. A large number of early cold-responsive genes encode transcription factors that likely control late-responsive genes, suggesting a multitude of transcriptional cascades. In addition, many genes involved in chromatin level and posttranscriptional regulation were also cold regulated, suggesting their involvement in cold-responsive gene regulation. A number of genes important for the biosynthesis or signaling of plant hormones, such as abscisic acid, gibberellic acid, and auxin, are regulated by cold stress, which is of potential importance in coordinating cold tolerance with growth and development. We compared the cold-responsive transcriptomes of the wild type and inducer of CBF expression 1 (ice1), a mutant defective in an upstream transcription factor required for chilling and freezing tolerance. The transcript levels of many cold-responsive genes were altered in the ice1 mutant not only during cold stress but also before cold treatments. Our study provides a global picture of the Arabidopsis cold-responsive transcriptome and its control by ICE1 and will be valuable for understanding gene regulation under cold stress and the molecular mechanisms of cold tolerance
Authors: Liming Lai and Xijin Ge
Collection: Literature
